TMEM170A (Homo sapiens): relations recorded in Comparative Toxicogenomics Database
Gene-to-gene relations here were derived automatically, often by joining two papers through a shared chemical. They need not mean that one gene acts on the other.

TMEM170A has its expression controlled by INS [PMID 28628672].
TMEM170A is affected by 2-palmitoylglycerol [PMID 37199045]; 3-isobutyl-1-methyl-7H-xanthine [PMID 28628672]; Zinc deficiency [PMID 18593933]; bisphenol A [PMID 31601247]; bisphenol F [PMID 28628672]; cyclosporin A [PMID 20106945, 25562108]; dexamethasone [PMID 28628672]; gallic acid [PMID 34408198]; indometacin [PMID 28628672]; nickel atom [PMID 25583101]; paracetamol [PMID 21420995, 33387578]; resorcinol [PMID 22623647]; temozolomide [PMID 31758290]; urethane [PMID 28818685]; valproic acid [PMID 23179753, 25979313].